DICER1: innate immunity interactions
Curated in InnateDB. Organism: Homo sapiens.

Complex of 11 interactors (physical association). anti tag coimmunoprecipitation, epithelial cell, embryonic kidney cell line, PMID 21903422
Complex of 3 interactors (physical association; MIR16-1 rna). coimmunoprecipitation, epithelial cell, osteosarcoma cell line, PMID 25644713
Complex of 3 interactors (physical association; MIR200C rna). coimmunoprecipitation, epithelial cell, osteosarcoma cell line, PMID 25644713
Complex of 37 interactors (physical association). anti tag coimmunoprecipitation, epithelial cell, embryonic kidney cell line, PMID 21903422
YY1 interacts with DICER1 (physical association). anti bait coimmunoprecipitation, epithelial cell, osteosarcoma cell line, PMID 25644713
ZMAT3 interacts with DICER1 (physical association). anti tag coimmunoprecipitation, epithelial cell, embryonic kidney cell line, PMID 26186194